Relations of Homo sapiens CKAP4 in Comparative Toxicogenomics Database, through Pathway Commons
This database curates links between chemicals and genes. Its gene-to-gene pairs are inferred by rule, often only because both genes are linked to the same chemical, so the cited papers may not show a direct effect.

CKAP4 has its expression controlled by FGF2 [PMID 37664457]; INS [PMID 28628672]; TGFB1 [PMID 30165855]; TP53 [PMID 19946333].
CKAP4 is affected by (-)-epigallocatechin 3-gallate [PMID 31195006]; 17beta-estradiol [PMID 30165855]; 3-isobutyl-1-methyl-7H-xanthine [PMID 28628672]; 4,4'-sulfonyldiphenol [PMID 28628672, 34186270]; Arsenic [PMID 25304211]; Arsenic Trioxide [PMID 12852829]; Bisphenol B [PMID 34186270]; CGP 52608 [PMID 28238834]; Copper [PMID 24690739]; FR900359 [PMID 37730182]; N(alpha)-methyl-L-tryptophan [PMID 31054353]; Zinc deficiency [PMID 22171008]; aflatoxin B1 [PMID 27153756, 30157460]; all-trans-retinoic acid [PMID 33167477]; aristolochic acid A [PMID 33212167]; benzo[a]pyrene [PMID 27901495]; benzo[a]pyrene diol epoxide I [PMID 19150397]; benzoates [PMID 29472718]; bisphenol A [PMID 34186270]; bisphenol F [PMID 34186270]; chloropicrin [PMID 26352163]; clozapine [PMID 34122009]; cobalt dichloride [PMID 19320972]; coumarin [PMID 35688186]; coumestrol [PMID 19167446].
CKAP4 is affected by cyclosporin A [PMID 20106945, 21865292, 22147139, 25562108, 27989131]; dexamethasone [PMID 28628672]; disulfiram [PMID 24690739]; doxorubicin [PMID 29385562]; formaldehyde [PMID 23649840]; indometacin [PMID 28628672]; ivermectin [PMID 32959892]; methyl methanesulfonate [PMID 23649840]; paracetamol [PMID 21420995, 33387578]; perfluorooctanoic acid [PMID 22609092]; ribonucleotide; temozolomide [PMID 31758290]; tris(2-butoxyethyl) phosphate [PMID 29024780]; urethane [PMID 28818685]; valproic acid [PMID 25979313].
CKAP4 is in a complex with RORA.